Ortholog: platelet-derived growth factor receptor beta
KEGG ortholog K05089
Symbol: PDGFRB, CD140B
EC: 2.7.10.1

## Pathways
* EGFR tyrosine kinase inhibitor resistance (map01521)
* MAPK signaling pathway (map04010)
* Ras signaling pathway (map04014)
* Rap1 signaling pathway (map04015)
* Calcium signaling pathway (map04020)
* Phospholipase D signaling pathway (map04072)
* PI3K-Akt signaling pathway (map04151)
* Focal adhesion (map04510)
* Integrin signaling (map04518)
* Cadherin signaling (map04519)
* Gap junction (map04540)
* JAK-STAT signaling pathway (map04630)
* Regulation of actin cytoskeleton (map04810)
* Human papillomavirus infection (map05165)
* Pathways in cancer (map05200)
* MicroRNAs in cancer (map05206)
* Glioma (map05214)
* Prostate cancer (map05215)
* Melanoma (map05218)
* Central carbon metabolism in cancer (map05230)
* Choline metabolism in cancer (map05231)

## Diseases
* Glioma (H00042)
* Familial idiopathic basal ganglia calcification (H01574)
* Infantile myofibromatosis (H01910)
* Premature aging syndrome, Penttinen type (H02870)
* Kosaki overgrowth syndrome (H02872)
* Ocular pterygium-digital keloid dysplasia syndrome (H02928)

## Functional classification
* KEGG Orthology (KO) > Brite Hierarchies > Protein families: metabolism > Protein kinases
* KEGG Orthology (KO) > Brite Hierarchies > Protein families: signaling and cellular processes > CD molecules
* Enzymes > 2. Transferases > 2.7  Transferring phosphorus-containing groups > 2.7.10  Protein-tyrosine kinases > 2.7.10.1  receptor protein-tyrosine kinase
* Protein kinases > Receptor tyrosine kinases (RTK) > PDGFR family [OT]
* CD molecules > Proteins

## Genes in model organisms
* Homo sapiens (human): PDGFRB
* Mus musculus (house mouse): Pdgfrb
* Rattus norvegicus (rat): Pdgfrb
* Danio rerio (zebrafish): pdgfrb

## Cross-references
* GO: 0004992

## References
* Jones AV and Cross NC. Oncogenic derivatives of platelet-derived growth factor receptors. Cell Mol Life Sci 61:2912-23 (2004) doi:10.1007/s00018-004-4272-z
* Gronwald RG et al. Cloning and expression of a cDNA coding for the human platelet-derived growth factor receptor: evidence for more than one receptor class. Proc Natl Acad Sci U S A 85:3435-9 (1988) PMID:2835772
